EC 3.4.24.73: jararhagin

Other names: HF2-proteinase
Class: Hydrolases (EC 3.-.-.-) > Acting on peptide bonds (peptidases) (EC 3.4.-.-) > Metalloendopeptidases (EC 3.4.24.-)
Reaction catalysed:
- Cleavage of 10-His-|-Leu-11, 14-Ala-|-Leu-15, 16-Tyr-|-Leu-17 and 24-Phe-|-Phe-25 bonds in insulin B chain
Comments:
- Hemorrhagic endopeptidase from the venom of the jararaca snake.
- Belongs to peptidase family M12.
Cofactors recorded on its proteins: Zn(2+) (1)

Swiss-Prot proteins (1 in 1 organisms):
- Bothrops jararaca (Jararaca) (Bothrops jajaraca): P30431
